Pathway figure: N‐linked glycosylation
Paper: Glycan gene expression signatures in normal and malignant breast tissue; possible role in diagnosis and progression. Ivan O. Potapenko, et al. Mol Oncol. 2010 Apr;4(2):98-118. PMC5527897, Figure 2
Text mining of the figure suggests these Homo sapiens genes: ALG13, ALG1, ALG3, ALG10, ALG8, ALG6, SLC35A3, MGAT2, MGAT3

Caption: N‐linked glycosylation. (For symbol explanation, see ) A) Initial steps of N‐glycan synthesis pathway. First, two GlcNAcs are added to the Dol‐PP anchor in the outer leaflet of ER's lipid membrane. Further, five mannose saccharides are attached to the structure. This precursor located in cytosol, is now flipped by a yet not fully elucidated mechanism to the inner leaflet. For the rest of the synthesis process, this glycan structure is situated inside the ER lumen. Here, four more mannoses as well as three glucoses are added to create the mature N‐glycan precursor. Genes encoding transferases that are responsible for these reactions are designated ALG (asparagine‐linked glycosylation). The mature precursor is then detached from its dolichol anchor and transferred to a target polypeptide sequence co‐translationally by the large enzyme complex, OST (modified from ). B) N‐glycan branching. After being transferred to a protein, the N‐glycan goes through glucose and mannose trimming, the former being involved in polypeptide folding quality control. The resulting Man5GlcNAc2 structure may be branched – a process mediated by the Mgat family of GlcNAc‐transferases. Up to four branches can be added by Mgat1, ‐2, ‐4 and 5 respectively and further elongated (orange arrows). Of these, Mgat5 appears to be the most interesting in carcinogenesis; the branch it initiates is preferentially elongated by polylactosamine. In addition to the four previously mentioned branches a so‐called bisecting β‐3 branch may be added by Mgat3. This bisecting GlcNAc terminates all further branching, including that mediated by Mgat5. Thus, activity of Mgat3 might inhibit polylactosamine synthesis. The two key reactions, performed by Mgat3 and Mgat5, are highlighted in red. The Mgat transferases require UDP‐GlcNAc which is imported through a transporter (SLC35A3). Genes encoding relevant transferases are displayed in black italic font (modified from ). C) Core fucosylation. This is one of the possible modifications made to N‐glycans' core structure.
